CSF2RA: pathway-derived functional interactions
Reactome functional interaction network. Organism: Homo sapiens.

CSF2RA acts on [activation, catalysis] HRAS, KRAS, NRAS.
CSF2RA acts on [activation, same complex, shared input] STAT5A, STAT5B.
CSF2RA acts on [activation] STAT1, STAT3.
CSF2RA acts on and is acted on by [catalysis, same complex, shared input] CSF2, CSF2RB, JAK2.
CSF2RA acts on and is acted on by [catalysis, shared input] IL3, IL3RA, IL5, IL5RA.
CSF2RA is acted on by [activation, catalysis] PRKACA.
CSF2RA is acted on by [activation] PRKACB, PRKACG.
CSF2RA is acted on by [expression control] SPI1.
CSF2RA is functionally linked, without direction, to [same complex, shared input] GAB2, GRB2, IKBKB, INPP5D, INPPL1, ITGA9, ITGB1, LYN, PIK3CA, PIK3CB, PIK3CD, PIK3R1, PTPN11, PTPN6, SFTA3, SFTPA1, SFTPA2, SFTPB, SFTPC, SFTPD, SHC1, SOS1, SYK, YWHAZ.